Organism: Homo sapiens
Source: DisGeNet, disease

Members (2):
D2HGDH, IDH2

Category: D-2-HYDROXYGLUTARIC ACIDURIA 1